Pla2g1b: innate immunity interactions
Curated in InnateDB. Organism: Mus musculus.

- Foxa1 physically associates with Pla2g1b promoter (physical association; Pla2g1b DNA). chromatin immunoprecipitation assay, hepatoma cell line, PMID 14521963